Automatic matches of the figure's words to Homo sapiens gene names (unchecked): TERT, GAR1, NHP2, NOP10

Caption: A model of telomerase RNP biogenesis. Active telomerase localizes to the telomere through a complex pathway. TERT protein expression follows the canonical eukaryotic transcription, RNA maturation, and nuclear export to the cytoplasm (pale-red) for translation. The TERT protein (grey) is then imported back into the nucleus and localizes to the nucleolus (pale-violet) prior to assembly with the TR (black). The TR precursor, synthesized by RNA polymerase II and TMG capped, is bound by two copies of the protein complex formed by dyskerin (red), NOP10 (violet), NHP2 (green), and GAR1 (yellow) for 3′ end processing and internal modifications. The RHAU RNA helicase (light-blue) resolves the G-quadruplex at the 5′ end. TCAB1 (dark-blue) binds to the CAB box for localization of the mature TR to Cajal bodies (pale-blue). TERT localizes to Cajal bodies for assembly with the TR, aided by the chaperone proteins hsp90 (orange) and p23 (cyan). The now fully assembled active telomerase complex localizes to the telomere (blue) for telomeric DNA synthesis.
Paper: It all comes together at the ends: Telomerase structure, function, and biogenesis. Joshua D. Podlevsky, et al. Mutat Res. ;730(0):3-11. PMC4420735, F3
Pathway figure: A model of telomerase RNP biogenesis
